Pyrrolo[3,2-d]pyrimidine Syntheses
Recent Syntheses of PI3K/Akt/mTOR Signaling Pathway Inhibitors. Mark E. Welker, et al. Bioorg Med Chem. ;21(14):4063-4091. PMC3711139, F1

Automatic matches of the figure's words to Mus musculus gene names (unchecked): ci, Cat, Ar, Pd
